# clr4

Organism: Schizosaccharomyces pombe
Source: Gene Ontology annotations (PomBase)

Targets (4):
- mlo3 (SPBC1D7.04), RNA-binding protein Mlo3: target of protein-lysine N-methyltransferase activity, direct assay, PMID 21436456
- hht1 (SPAC1834.04), histone H3 h3.1: target of histone H3K9 methyltransferase activity, direct assay, PMID 10949293
- hht3 (SPBC1105.11c), histone H3 h3.3: target of histone H3K9 methyltransferase activity, direct assay, PMID 10949293
- hht2 (SPBC8D2.04), histone H3 h3.2: target of histone H3K9 methyltransferase activity, direct assay, PMID 10949293

Regulator gene: SPBC428.08c, histone lysine H3-K9 methyltransferase (Suv39) Clr4
